Kinetic measurements of one enzymatic reaction
Clostridium perfringens: exo-alpha-sialidase (EC 3.2.1.18).
  - forward direction; pH 5.5, 37 °C; Km(Neu5Gc-alpha2->3Gal-beta1->4GlcNAc-beta1->3Gal-beta1->4Glc-beta1->1'Cer) 0.02 M, concentration(unknown compound) 8.333e-08 katal l^-1, concentration(Neu5Gc-alpha2->3Gal-beta1->4GlcNAc-beta1->3Gal-beta1->4Glc-beta1->1'Cer) 0 to 0.025 M
Also curated for: Clostridium perfringens EC 3.2.1.18 exo-alpha-sialidase (PMID 1692829).

Reaction: H2O + Neu5Gc-alpha2->3Gal-beta1->4GlcNAc-beta1->3Gal-beta1->4Glc-beta1->1'Cer <-> N-Glycoloyl-neuraminate + Gal-beta1->4GlcNAc-beta1->3Gal-beta1->4Glc-beta1->1'Cer (SABIO-RK)
MetaNetX Reaction: MNXR132322